Emerging agents that target signaling pathways to eradicate colorectal cancer stem cells
Emerging agents that target signaling pathways to eradicate colorectal cancer stem cells. Valdenizia R. Silva, et al. Cancer Commun (Lond). 2021 Dec;41(12):1275-1313. PMC8696218, F2

The Notch signaling pathway. The Notch single‐stranded pathways undergo proteolytic processing in the Golgi complex, which is furin protease‐mediated (S1 cleavage). The receptor is transported to the cell surface membrane. The extracellular domain of the Notch receptor in the signaling cell binds to the Notch ligands (Delta and Jagged) expressed by the adjacent cell. This induces the second proteolytic step by ADAM/TACE metalloproteases and γ‐secretase, which releases the intracellular Notch domain that translocates to the nucleus and then binds to the CSL transcription factor and activates the expression of Notch target genes. Abbreviations: ADAM, a disintegrin and metallopeptidase; CSL, CBF1 suppressor of hairless LAG1; MYC, MYC proto‐oncogene, bHLH transcription factor; SOX9, SRY‐box transcription factor 9; TACE, tumor necrosis factor‐alpha converting enzyme

Candidate Homo sapiens genes, from OCR of the figure and alias matching: DLL3, DLL4, DLL1, JAG1, JAG2, FURIN, SOX9, MYC
Candidate Mus musculus genes, from OCR of the figure and alias matching: Dll3, Dll4, Dll1, Jag1, Jag2, Furin, Csl, Sox9, Myc
